TCA cycle
Source: PANTHER, through Pathway Commons. Organism: Homo sapiens.
Pathway Commons derived these pairs by rule from the database's reactions. Any PMIDs belong to those reactions, and may not test the pair.

Relations between its molecules:
- CS catalyses a step that precedes the step catalysed by ACO2 [PMID 106132, 1052766, 1946331, 6824331, 9630632, 9792662 and 10 more].
- FH catalyses a step that precedes the step catalysed by MDH1 [PMID 409634, 6625603, 9933076, 15565635].
- Each of MDH1, PDK2 catalyses a step that precedes the step catalysed by CS.
- OGDH catalyses a step that precedes the step catalysed by SUCLG1 [PMID 1542694, 8076640, 9765290, 9765291, 10727444, 11477096 and 8 more].
- Each of PDHA1, PDHA2 catalyses a step that precedes the step catalysed by CS [PMID 3174635, 6824331, 9045657, 9792662, 9809442, 9933076 and 7 more].
- SDHC catalyses a step that precedes the step catalysed by FH [PMID 6945861, 8200987, 8682198, 14249115, 14946179, 15652751 and 15 more].
- SUCLG1 catalyses a step that precedes the step catalysed by SDHC [PMID 6945861, 8682198, 9765290, 9765291, 10727444, 13181903 and 17 more].
- acetyl-CoA is consumed under control of CS.
- pyruvate is consumed under control of PDHA1, PDHA2 [PMID 12372595, 12651851, 16436377, 21908116]; PDK2.
- succinyl-CoA is consumed under control of SUCLG1.
- FAD is consumed under control of SDHC [PMID 6945861].
- cis-aconitate(3-) is consumed under control of ACO2 [PMID 9630632].
- oxaloacetate(2-) is consumed under control of CS [PMID 106132, 6824331, 9792662, 9809442, 25537779, 28887308 and 1 more].
- 2-oxoglutarate(2-) is consumed under control of OGDH [PMID 1542694, 11477096, 24495017, 25210035, 28435050, 35272141].
- fumarate(2-) is consumed under control of FH [PMID 409634, 8200987, 16774737, 17111171, 17111172, 30761759 and 2 more].
- malate salt is consumed under control of MDH1.
- citrate salt is consumed under control of ACO2.
- succinate salt is consumed under control of SDHC.
- Each of acetyl-CoA, oxaloacetate(2-) is used to produce citrate salt.
- pyruvate is used to produce acetyl-CoA.
- succinyl-CoA is used to produce succinate salt.
- FAD is used to produce fumarate(2-) [PMID 6945861].
- cis-aconitate(3-) is used to produce isocitrate(2-).
- 2-oxoglutarate(2-) is used to produce succinyl-CoA.
- fumarate(2-) is used to produce malate salt.
- isocitrate(2-) is used to produce oxalosuccinic acid.
- malate salt is used to produce oxaloacetate(2-).
- citrate salt is used to produce cis-aconitate(3-).
- succinate salt is used to produce fumarate(2-).
- oxalosuccinic acid is used to produce 2-oxoglutarate(2-).
- ACO2 controls production of cis-aconitate(3-) [PMID 9630632]; isocitrate(2-).
- CS controls production of citrate salt.
- FH controls production of malate salt.
- MDH1 controls production of oxaloacetate(2-) [PMID 6625603].
- OGDH controls production of succinyl-CoA.
- Each of PDHA1, PDHA2, PDK2 controls production of acetyl-CoA.
- SDHC controls production of fumarate(2-) [PMID 6945861, 8682198, 14249115, 14946179, 15652751, 15987702 and 8 more].
- SUCLG1 controls production of succinate salt.
- acetyl-CoA reacts with oxaloacetate(2-).
- FAD reacts with succinate salt.

Genes (10): ACO2, CS, FH, MDH1, OGDH, PDHA1, PDHA2, PDK2, SDHC, SUCLG1
Small molecules (13): 2-oxoglutarate(2-); FAD; acetyl-CoA; cis-aconitate(3-); citrate salt; fumarate(2-); isocitrate(2-); malate salt; oxaloacetate(2-); oxalosuccinic acid; pyruvate; succinate salt; succinyl-CoA